# MBOAT1, membrane bound O-acyltransferase domain containing 1 (Macaca mulatta)

Lipid-related gene in the LIPID MAPS Proteome Database (LMP014347). Gene ID 706078.

Alternate names: membrane bound O-acyltransferase domain containing 1;
Map Location: chromosome:4